Reaction: Fructose <-> Fructose (SABIO-RK)

Saccharomyces cerevisiae:
  - Fructose => Fructose; pH 6.5, 30 °C; Km(Fructose) 0.04 ± 0.004 M, Vmax 2.5e-06 ± 1.667e-07 mol s^-1 g^-1